Organism: Homo sapiens
Category: Metabolite Pathway / Drug Action

Proteins:
Protein kinase C alpha type (PRKCA, P17252); Voltage-dependent P/Q-type calcium channel subunit alpha-1A (CACNA1A, O00555); Voltage-dependent L-type calcium channel subunit beta-1 (CACNB1, Q02641); Voltage-dependent calcium channel subunit alpha-2/delta-2 (CACNA2D2, Q9NY47); Inositol 1,4,5-trisphosphate receptor type 1 (ITPR1, Q14643); Myosin light chain kinase, smooth muscle (MYLK, Q15746); Tropomyosin alpha-1 chain (TPM1, P09493); Tropomyosin beta chain (TPM2, P07951); Alpha-1A adrenergic receptor (ADRA1A, P35348); Beta-1 adrenergic receptor (ADRB1, P08588); Myosin light chain 3 (MYL3, P08590); Voltage-dependent L-type calcium channel subunit alpha-1C (CACNA1C, Q13936); Ryanodine receptor 2 (RYR2, Q92736); cAMP-dependent protein kinase type I-alpha regulatory subunit (PRKAR1A, P10644); Sodium/calcium exchanger 1 (SLC8A1, P32418); Voltage-dependent T-type calcium channel subunit alpha-1H (CACNA1H, O95180); Voltage-dependent T-type calcium channel subunit alpha-1G (CACNA1G, O43497); Serine/threonine-protein phosphatase PP1-beta catalytic subunit (PPP1CB, P62140); Calmodulin-1 (CALM1, P0DP23); Sarcoplasmic/endoplasmic reticulum calcium ATPase 2 (ATP2A2, P16615); cAMP-dependent protein kinase catalytic subunit alpha (PRKACA, P17612)

Compounds and other labels in the diagram:
Activation; Adenosine diphosphate; Adenosine triphosphate; Calcium; diacylglycerol; Inositol 1,4,5-trisphosphate; Magnesium; Manganese; Norepinephrine; Phosphate; Phosphatidylinositol 4,5-bisphosphate; Protein; Sodium; Troponin; Water

Summary:
Norepinephrine is a sympathomimetic that is regularly found to be the primary neurotransmitter in postganglionic neurons. When taken pharmacologically it acts on the sympathetic nervous system in the heart and the blood vessels. It is mainly used pharmacologically for hypotension and vasodilatory shock states. It acts on all adrenergic receptors, but the main mechanism of action is on the alpha 1A receptor in blood vessel smooth muscles, and the beta 1 receptor in heart muscles. In the blood vessels, including the aorta, it activates an Alpha adrenergic receptor which activates the Gq protein cascade. This activates Phospolipase C which catalyzes Phosphatidylinositol 4,5-bisphosphate into Inositol 1,4,5-trisphosphate and Diacylglycerol. Diacylglycerol activates protain kinase C which activates the voltage-dependent calcium channel, allowing calcium to enter the cell. Inositol 1,4,5-trisphosphate activates Inositol 1,4,5-trisphosphate receptor on the sarcoplasmic reticulum which also allows calcium to enter the cell from the sarcoplasmic reticulum. This high concentration of calcium in the cytosol attaches to calmodulin which activates Myosin light chain kinase. This enzyme catalyzes Myosin light chain 3 into myosin LC-P which causes myosin to bind to actin and contract the muscle cell. The contraction of this smooth muscle causes the blood vessel to constrict.

References:
PMID 11176968, PMID 10049321, PMID 8898206, PMID 1385409, PMID 1309651, PMID 7916667, PMID 9880589, PMID 10766861, PMID 10762351, PMID 2336401, PMID 19054851, PMID 16625196, PMID 6385987

Pathway: Norepinephrine Alpha 1A Adrenergic Blood Vessel Relaxation Action Pathway (SMP0125166, PW126707)